methylglyoxal degradation VI

Organism: Homo sapiens
Source: HumanCyc (Pathway Commons 12) MGLDLCTANA-PWY

General Background Methylglyoxal is produced in small amounts during glycolysis (via dihydroxyacetone phosphate), fatty acid metabolism (via acetone), and protein metabolism (via aminoacetone). Methylglyoxal is highly toxic, most likely as a result of its interaction with protein side chains (see (PMID 10597025) for a review). There are several pathways for the detoxification of methylglyoxal, based on different enzymes that are able to convert methylglyoxal to less toxic compounds. These enzymes include glyoxalase enzymes, methylglyoxal reductases, aldose reductases, aldehyde reductases and methylglyoxal dehydrogenases. About This Pathway This pathway is different from the pathways pwy-5459 and pwy-5458 in that cpd-358 and (R)-lactate are involved, rather than the L-specific isomers. Methylglyoxal reductase enzymes that are specific for the D-form of lactaldehyde have been purified from rat liver (PMID 14323585) and goat liver (PMID 6386056). Both enzymes were specific for NADH (although the goat liver enzyme would accept NADPH, resulting in lower activity). The rat enzyme was isolated as catalyzing the reverse reaction (the oxidation of D-lactaldehyde to methylglyoxal), but that reaction was shown to be reversible. While the rest of this pathway has not been characterized well, the presence of the enzymes required to metabolize cpd-358 to pyruvate via (R)-lactate in mammalian cells is well documented (PMID 12616643, 11955284). Some literature suggests that cpd-8891 is also a product of cpd-358 metabolism (PMID 14203169).
Evidence (PubMed): 2663129

Steps in order:

(1) methylglyoxal + NADH + H+ → D-lactaldehyde + NAD+
Reaction: NADH + H+ + methylglyoxal → NAD+ + D-lactaldehyde
Location: cytosol
EC 1.1.1.78
Where:
  D-lactaldehyde = (R)-lactaldehyde
Next: step 2, step 4

(2) D-lactaldehyde + NAD+ + H2O → (R)-lactate + NADH + 2 H+
Reaction: H2O + NAD+ + D-lactaldehyde → NADH + 2 H+ + (R)-lactate
Location: cytosol
Next: step 3

(3) 2 an oxidized cytochrome c + (R)-lactate → pyruvate + 2 a reduced c-type cytochrome + 2 H+
Reaction: 2 an oxidized cytochrome c + (R)-lactate → 2 H+ + 2 a reduced c-type cytochrome + pyruvate
Location: cytosol
Enzyme or catalyst: DLD (LDHD) [mitochondrial inner membrane] with cofactor FAD (EC 1.1.2.4)
Evidence (PubMed): 11955284, 12127981

(4) D-lactaldehyde + NADH + H+ → (R)-propane-1,2-diol + NAD+
Reaction: NADH + H+ + D-lactaldehyde → (R)-propane-1,2-diol + NAD+
Location: cytosol
EC 1.1.1.77

Members (3): LDHD, a reduced c-type cytochrome, an oxidized cytochrome c